Tricarboxylic acid cycle in Rhizobium etli (strain ATCC 51251 / DSM 11541 / JCM 21823 / NBRC 15573 / CFN 42)

Class: Carbohydrate metabolism

Sub-pathway: succinate from succinyl-CoA (ligase route)
Step 1 of 1: Succinate--CoA ligase [ADP-forming] subunit beta, gene sucC (RHE_CH03890), UniProt Q2K3F0, EC 6.2.1.5
  succinyl-CoA + ADP + phosphate => succinate + ATP + CoA [RHEA:17661]
  succinyl-CoA + GDP + phosphate => GTP + succinate + CoA [RHEA:22120]
  Cofactors: Mg(2+)
  Evidence for the pathway: by sequence model
